# FLII (FLII actin remodeling protein)

Organism: Homo sapiens
Source: PhosphoSitePlus regulatory sites

Modified sites with a known effect (3):
- S64 phosphorylation: KLEHLSVsHNNLTTL | domain LRR_8 | function: molecular association, regulation | process: autophagy, induced | protein binding: KHDRBS1 (disrupted) | PMID 29898994
- S436 phosphorylation: RLRRRKDsAQDDQAK | function: molecular association, regulation | process: carcinogenesis, induced; autophagy, inhibited; transcription, induced | protein binding: KHDRBS1 (induced) | note: may induce transcription of the estrogen receptor; formation of aggregates | PMID 19293151; 29898994
- T818 phosphorylation: LHRPRHAtVSRSLEG | domain Gelsolin | process: transcription, induced | note: may induce transcription of the estrogen receptor | PMID 19293151

Protein type: Actin-binding; Nuclear receptor co-regulator
UniProt: Q13045
